Candidate Homo sapiens genes, from OCR of the figure and alias matching: NOS1, NOS2, NOS3, XDH, SGCB, GUCY1A2, GUCY1A1, GUCY1B1, GUCY1B2, PDE5A

Caption: Schematic representation of differences in the NO metabolic pathway of old and young rats at baseline levels. Levels of nitrate and nitrite in young rats are plotted as “standards,” they are used only as a reference for the relative changes observed/proposed in old rats, with no other associated meaning
Paper: Nitrate and Nitrite Metabolism in Aging Rats: A Comparative Study. Barbora Piknova, et al. Nutrients. 2023 Jun;15(11). PMC10255176, F5
Pathway figure: Differences in the NO metabolic pathway of old and young rats at baseline levels
